Organism: Streptococcus mutans serotype c (strain ATCC 700610 / UA159)

Member: Phosphate acyltransferase, gene plsX (SMU_26), UniProt Q8DWL9, EC 2.3.1.274
  a fatty acyl-[ACP] + phosphate = an acyl phosphate + holo-[ACP] [RHEA:42292]
  Location: Cytoplasm
  Evidence for the pathway: by sequence model
Member: Glycerol-3-phosphate acyltransferase, gene plsY (SMU_1211), UniProt P59255, EC 2.3.1.275
  an acyl phosphate + sn-glycerol 3-phosphate = a 1-acyl-sn-glycero-3-phosphate + phosphate [RHEA:34075]
  Location: Cell membrane; Multi-pass membrane protein
  Evidence for the pathway: by sequence model

Pathway: phospholipid metabolism (lipid metabolism) in Streptococcus mutans serotype c (strain ATCC 700610 / UA159).
